# probable two-component response regulator (PA0756)

Organism: Pseudomonas aeruginosa PAO1
Location: Cytoplasmic
General function: regulation of transcription, DNA-templated, phosphorelay signal transduction system
Specific function: DNA binding